Phosphatidylinositol Phosphate Metabolism
Source: PathBank, through Pathway Commons. Organism: Homo sapiens.
Genes (13): AMBRA1, BECN1, CDIPT, ERBB2, FIG4, PIK3C2A, PIK3C3, PIK3CD, PIK3R1, PIK3R4, PIKFYVE, PLCB1, VAC14
Small molecules (5): 1-palmitoyl-2-oleoyl-sn-glycerol; 1D-myo-inositol 1,4,5-trisphosphate; CDP-diacylglycerol; cytidine 5'-monophosphate; myo-inositol
The pairs below are inferred automatically from reactions and complexes. Any citations are for those, not for the pair itself.

Relations between its molecules:
- Each of AMBRA1, BECN1, PIK3CD, PIK3R1 catalyses a step that precedes the step catalysed by FIG4, PIKFYVE, VAC14.
- CDIPT catalyses a step that precedes the step catalysed by AMBRA1, FIG4, PIKFYVE, VAC14; BECN1 [PMID 7628435, 9407135, 15602573, 18725538, 19270696, 20505359 and 3 more]; PIK3C3 [PMID 2425833, 7624799, 7628435, 7713498, 8110188, 8246984 and 12 more]; PIK3CD, PIK3R1 [PMID 2425833, 7624799, 7628435, 7713498, 8246984, 9113989 and 3 more]; PIK3R4 [PMID 7628435, 8110188, 9407135, 15602573, 18725538, 19270696 and 4 more].
- Each of PIK3C3, PIK3R4 catalyses a step that precedes the step catalysed by FIG4, VAC14 [PMID 7628435, 8999962, 10419465, 10567352, 10766823, 10805725 and 4 more]; PIKFYVE [PMID 7628435, 8999962, 10419465, 10567352, 10766823, 10805725 and 5 more].
- myo-inositol is consumed under control of CDIPT [PMID 2425833, 8110188, 9407135].
- CDP-diacylglycerol is consumed under control of CDIPT [PMID 8110188, 9407135].
- Each of myo-inositol, CDP-diacylglycerol is used to produce cytidine 5'-monophosphate.
- CDIPT controls production of cytidine 5'-monophosphate.
- PLCB1 controls production of 1D-myo-inositol 1,4,5-trisphosphate [PMID 1319997, 1328213, 1708307, 2558572, 3144974, 7683662 and 35 more]; 1-palmitoyl-2-oleoyl-sn-glycerol.
- myo-inositol reacts with CDP-diacylglycerol.
- Found in complexes with one another: AMBRA1, BECN1, PIK3C3, PIK3R4 [PMID 7628435, 14681455, 16467569, 16799551].
- Found in complexes with one another: FIG4, PIKFYVE, VAC14 [PMID 18950639, 26405034].
- Found in complexes with one another: ERBB2, PIK3C2A [PMID 10805725].
- Found in complexes with one another: PIK3CD, PIK3R1 [PMID 10372961, 10508235, 11114738, 13678960, 14681455, 15689573 and 6 more].